Secondary metabolite biosynthesis in Pestalotiopsis fici (strain W106-1 / CGMCC3.15140)

Class: Secondary metabolite biosynthesis

Member: Short-chain dehydrogenase/reductase iacC, gene iacC, UniProt A0A1J0HSK7, EC 1.1.1.-
  Function: Short-chain dehydrogenase/reductase; part of the gene cluster that mediates the biosynthesis of iso-A82775C, a enylepoxycyclohexane and biosynthetic precursor of the chloropestolide anticancer natural products (PubMed:29384350). Within the cluster, the prenyltransferase iacE prenylates siccayne to generate pestalodiol E, using dimethylallyl diphosphate (DMAPP) as cosubstrate (PubMed:29384350). The probable oxidoreductase iacF is then involved in the epoxidation of pestalodiol F to pestalodiol F, which is further converted to pestalofone A by the short-chain dehydrogenase/reductase iacG (PubMed:29384350). Iso-A82775C is subsequently generated from pestalofone A by the short-chain dehydrogenase/reductase iacC (PubMed:29384350). Iso-A82775C is further condensed with maldoxin via a Diels-Alder reaction to produce the anticancer natural products chloropestolides A to E (Probable).
  Evidence for the pathway: experimental (PMID:29384350)
Member: Dehydratase iacD, gene iacD, UniProt A0A1J0HSQ1, EC 1.-.-.-
  Function: Dehydratase; part of the gene cluster that mediates the biosynthesis of iso-A82775C, a enylepoxycyclohexane and biosynthetic precursor of the chloropestolide anticancer natural products (PubMed:29384350). Within the cluster, the prenyltransferase iacE prenylates siccayne to generate pestalodiol E, using dimethylallyl diphosphate (DMAPP) as cosubstrate (PubMed:29384350). The probable oxidoreductase iacF is then involved in the epoxidation of pestalodiol F to pestalodiol F, which is further converted to pestalofone A by the short-chain dehydrogenase/reductase iacG (PubMed:29384350). Iso-A82775C is subsequently generated from pestalofone A by the short-chain dehydrogenase/reductase iacC (PubMed:29384350). Iso-A82775C is further condensed with maldoxin via a Diels-Alder reaction to produce the anticancer natural products chloropestolides A to E (Probable).
  Evidence for the pathway: curator inference (PMID:29384350)
Member: Prenyltransferase iacE, gene iacE, UniProt A0A1J0HSL6, EC 2.5.1.-
  siccayne + dimethylallyl diphosphate => pestalodiol + diphosphate [RHEA:65064] PMID:29384350
  Function: Prenyltransferase; part of the gene cluster that mediates the biosynthesis of iso-A82775C, a enylepoxycyclohexane and biosynthetic precursor of the chloropestolide anticancer natural products (PubMed:29384350). Within the cluster, the prenyltransferase iacE prenylates siccayne to generate pestalodiol E, using dimethylallyl diphosphate (DMAPP) as cosubstrate (PubMed:29384350). The probable oxidoreductase iacF is then involved in the epoxidation of pestalodiol F to pestalodiol F, which is further converted to pestalofone A by the short-chain dehydrogenase/reductase iacG (PubMed:29384350). Iso-A82775C is subsequently generated from pestalofone A by the short-chain dehydrogenase/reductase iacC (PubMed:29384350). Iso-A82775C is further condensed with maldoxin via a Diels-Alder reaction to produce the anticancer natural products chloropestolides A to E (Probable).
  Evidence for the pathway: experimental (PMID:29384350)
Member: Oxidoreductase iacF, gene iacF, UniProt A0A1J0HSL4, EC 1.-.-.-
  Function: Oxidoreductase; part of the gene cluster that mediates the biosynthesis of iso-A82775C, a enylepoxycyclohexane and biosynthetic precursor of the chloropestolide anticancer natural products (PubMed:29384350). Within the cluster, the prenyltransferase iacE prenylates siccayne to generate pestalodiol E, using dimethylallyl diphosphate (DMAPP) as cosubstrate (PubMed:29384350). The probable oxidoreductase iacF is then involved in the epoxidation of pestalodiol F to pestalodiol F, which is further converted to pestalofone A by the short-chain dehydrogenase/reductase iacG (PubMed:29384350). Iso-A82775C is subsequently generated from pestalofone A by the short-chain dehydrogenase/reductase iacC (PubMed:29384350). Iso-A82775C is further condensed with maldoxin via a Diels-Alder reaction to produce the anticancer natural products chloropestolides A to E (Probable).
  Evidence for the pathway: experimental (PMID:29384350)
Member: Short-chain dehydrogenase/reductase iacG, gene iacG, UniProt A0A1J0HSP5, EC 1.1.1.-
  Function: Short-chain dehydrogenase/reductase; part of the gene cluster that mediates the biosynthesis of iso-A82775C, a enylepoxycyclohexane and biosynthetic precursor of the chloropestolide anticancer natural products (PubMed:29384350). Within the cluster, the prenyltransferase iacE prenylates siccayne to generate pestalodiol E, using dimethylallyl diphosphate (DMAPP) as cosubstrate (PubMed:29384350). The probable oxidoreductase iacF is then involved in the epoxidation of pestalodiol F to pestalodiol F, which is further converted to pestalofone A by the short-chain dehydrogenase/reductase iacG (PubMed:29384350). Iso-A82775C is subsequently generated from pestalofone A by the short-chain dehydrogenase/reductase iacC (PubMed:29384350). Iso-A82775C is further condensed with maldoxin via a Diels-Alder reaction to produce the anticancer natural products chloropestolides A to E (Probable).
  Evidence for the pathway: experimental (PMID:29384350)
Member: FAD-linked oxidoreductase iacH, gene iacH, UniProt A0A1J0KJK5, EC 1.-.-.-
  Cofactors: FAD
  Function: FAD-linked oxidoreductase; part of the gene cluster that mediates the biosynthesis of iso-A82775C, a enylepoxycyclohexane and biosynthetic precursor of the chloropestolide anticancer natural products (PubMed:29384350). Within the cluster, the prenyltransferase iacE prenylates siccayne to generate pestalodiol E, using dimethylallyl diphosphate (DMAPP) as cosubstrate (PubMed:29384350). The probable oxidoreductase iacF is then involved in the epoxidation of pestalodiol F to pestalodiol F, which is further converted to pestalofone A by the short-chain dehydrogenase/reductase iacG (PubMed:29384350). Iso-A82775C is subsequently generated from pestalofone A by the short-chain dehydrogenase/reductase iacC (PubMed:29384350). Iso-A82775C is further condensed with maldoxin via a Diels-Alder reaction to produce the anticancer natural products chloropestolides A to E (Probable).
  Evidence for the pathway: curator inference (PMID:29384350)
Member: Short-chain dehydrogenase/reductase iacJ, gene iacJ, UniProt A0A1J0HSL5, EC 1.1.1.-
  Function: Short-chain dehydrogenase/reductase; part of the gene cluster that mediates the biosynthesis of iso-A82775C, a enylepoxycyclohexane and biosynthetic precursor of the chloropestolide anticancer natural products (PubMed:29384350). Within the cluster, the prenyltransferase iacE prenylates siccayne to generate pestalodiol E, using dimethylallyl diphosphate (DMAPP) as cosubstrate (PubMed:29384350). The probable oxidoreductase iacF is then involved in the epoxidation of pestalodiol F to pestalodiol F, which is further converted to pestalofone A by the short-chain dehydrogenase/reductase iacG (PubMed:29384350). Iso-A82775C is subsequently generated from pestalofone A by the short-chain dehydrogenase/reductase iacC (PubMed:29384350). Iso-A82775C is further condensed with maldoxin via a Diels-Alder reaction to produce the anticancer natural products chloropestolides A to E (Probable).
  Evidence for the pathway: curator inference (PMID:29384350)
Member: Non-reducing polyketide synthase ptaA, gene ptaA, UniProt A0A067XNI2, EC 2.3.1.-
  holo-[ACP] + 8 malonyl-CoA + 8 H(+) => (3R)-atrochrysone 2-carbonyl-[ACP] + 8 CO2 + 8 CoA + 2 H2O [RHEA:64232] PMID:24302702
  Function: Non-reducing polyketide synthase; part of the gene cluster that mediates the biosynthesis of pestheic acid, a diphenyl ether which is a biosynthetic precursor of the unique chloropupukeananes (PubMed:24302702). The biosynthesis initiates from condensation of acetate and malonate units catalyzed by the non-reducing PKS ptaA (PubMed:24302702). As the ptaA protein is TE/CLC domain-deficient, hydrolysis and Claisen cyclization of the polyketide could be catalyzed by ptaB containing a beta-lactamase domain (PubMed:24302702). The ptaB protein might hydrolyze the thioester bond between the ACP of ptaA and the intermediate to release atrochrysone carboxylic acid, which is spontaneously dehydrated to form endocrocin anthrone (PubMed:24302702). Endocrocin anthrone is then converted to endocrocin, catalyzed by the anthrone oxygenase ptaC (PubMed:24302702). Spontaneous decarboxylation of endocrocin occurs to generate emodin (PubMed:24302702). An O-methyltransferase (ptaH or ptaI) could methylate emodin to form physcion (PubMed:24302702). PtaJ could then catalyze the oxidative cleavage of physcion, and rotation of the intermediate could then afford desmethylisosulochrin (PubMed:24302702). PtaF, a putative NADH-dependent oxidoreductase, might also participate in the oxidative cleavage step (PubMed:24302702). Desmethylisosulochrin is then transformed by another O-methyltransferase (ptaH or ptaI) to form isosulochrin (PubMed:24302702). Chlorination of isosulochrin by ptaM in the cyclohexadienone B ring then produces chloroisosulochrin (PubMed:24302702). PtaE is responsible for the oxidative coupling reactions of both benzophenones isosulochrin and chloroisosulochrin to RES-1214-1 and pestheic acid respectively, regardless of chlorination.
  Evidence for the pathway: experimental (PMID:24302702)
Member: Lactamase-like protein ptaB, gene ptaB, UniProt A0A067XMV3, EC 3.1.2.-
  (3R)-atrochrysone 2-carbonyl-[ACP] + H2O => (3R)-atrochrysone 2-carboxylate + holo-[ACP] + H(+) [RHEA:64236] PMID:24302702
  Cofactors: Zn(2+)
  Function: Lactamase-like protein; part of the gene cluster that mediates the biosynthesis of pestheic acid, a diphenyl ether which is a biosynthetic precursor of the unique chloropupukeananes (PubMed:24302702). The biosynthesis initiates from condensation of acetate and malonate units catalyzed by the non-reducing PKS ptaA (PubMed:24302702). As the ptaA protein is TE/CLC domain-deficient, hydrolysis and Claisen cyclization of the polyketide could be catalyzed by ptaB containing a beta-lactamase domain (PubMed:24302702). The ptaB protein might hydrolyze the thioester bond between the ACP of ptaA and the intermediate to release atrochrysone carboxylic acid, which is spontaneously dehydrated to form endocrocin anthrone (PubMed:24302702). Endocrocin anthrone is then converted to endocrocin, catalyzed by the anthrone oxygenase ptaC (PubMed:24302702). Spontaneous decarboxylation of endocrocin occurs to generate emodin (PubMed:24302702). An O-methyltransferase (ptaH or ptaI) could methylate emodin to form physcion (PubMed:24302702). PtaJ could then catalyze the oxidative cleavage of physcion, and rotation of the intermediate could then afford desmethylisosulochrin (PubMed:24302702). PtaF, a putative NADH-dependent oxidoreductase, might also participate in the oxidative cleavage step (PubMed:24302702). Desmethylisosulochrin is then transformed by another O-methyltransferase (ptaH or ptaI) to form isosulochrin (PubMed:24302702). Chlorination of isosulochrin by ptaM in the cyclohexadienone B ring then produces chloroisosulochrin (PubMed:24302702). PtaE is responsible for the oxidative coupling reactions of both benzophenones isosulochrin and chloroisosulochrin to RES-1214-1 and pestheic acid respectively, regardless of chlorination.
  Evidence for the pathway: curator inference (PMID:24302702)
Member: Anthrone oxygenase ptaC, gene ptaC, UniProt A0A067XMT5, EC 1.-.-.-
  Location: Membrane; Multi-pass membrane protein
  Function: Anthrone oxygenase; part of the gene cluster that mediates the biosynthesis of pestheic acid, a diphenyl ether which is a biosynthetic precursor of the unique chloropupukeananes (PubMed:24302702). The biosynthesis initiates from condensation of acetate and malonate units catalyzed by the non-reducing PKS ptaA (PubMed:24302702). As the ptaA protein is TE/CLC domain-deficient, hydrolysis and Claisen cyclization of the polyketide could be catalyzed by ptaB containing a beta-lactamase domain (PubMed:24302702). The ptaB protein might hydrolyze the thioester bond between the ACP of ptaA and the intermediate to release atrochrysone carboxylic acid, which is spontaneously dehydrated to form endocrocin anthrone (PubMed:24302702). Endocrocin anthrone is then converted to endocrocin, catalyzed by the anthrone oxygenase ptaC (PubMed:24302702). Spontaneous decarboxylation of endocrocin occurs to generate emodin (PubMed:24302702). An O-methyltransferase (ptaH or ptaI) could methylate emodin to form physcion (PubMed:24302702). PtaJ could then catalyze the oxidative cleavage of physcion, and rotation of the intermediate could then afford desmethylisosulochrin (PubMed:24302702). PtaF, a putative NADH-dependent oxidoreductase, might also participate in the oxidative cleavage step (PubMed:24302702). Desmethylisosulochrin is then transformed by another O-methyltransferase (ptaH or ptaI) to form isosulochrin (PubMed:24302702). Chlorination of isosulochrin by ptaM in the cyclohexadienone B ring then produces chloroisosulochrin (PubMed:24302702). PtaE is responsible for the oxidative coupling reactions of both benzophenones isosulochrin and chloroisosulochrin to RES-1214-1 and pestheic acid respectively, regardless of chlorination.
  Evidence for the pathway: curator inference (PMID:24302702)
Member: Probable decarboxylase ptaD, gene ptaD, UniProt A0A067XML2, EC 1.-.-.-
  Function: Probable decarboxylase; part of the gene cluster that mediates the biosynthesis of pestheic acid, a diphenyl ether which is a biosynthetic precursor of the unique chloropupukeananes (PubMed:24302702). The biosynthesis initiates from condensation of acetate and malonate units catalyzed by the non-reducing PKS ptaA (PubMed:24302702). As the ptaA protein is TE/CLC domain-deficient, hydrolysis and Claisen cyclization of the polyketide could be catalyzed by ptaB containing a beta-lactamase domain (PubMed:24302702). The ptaB protein might hydrolyze the thioester bond between the ACP of ptaA and the intermediate to release atrochrysone carboxylic acid, which is spontaneously dehydrated to form endocrocin anthrone (PubMed:24302702). Endocrocin anthrone is then converted to endocrocin, catalyzed by the anthrone oxygenase ptaC (PubMed:24302702). Spontaneous decarboxylation of endocrocin occurs to generate emodin (PubMed:24302702). An O-methyltransferase (ptaH or ptaI) could methylate emodin to form physcion (PubMed:24302702). PtaJ could then catalyze the oxidative cleavage of physcion, and rotation of the intermediate could then afford desmethylisosulochrin (PubMed:24302702). PtaF, a putative NADH-dependent oxidoreductase, might also participate in the oxidative cleavage step (PubMed:24302702). Desmethylisosulochrin is then transformed by another O-methyltransferase (ptaH or ptaI) to form isosulochrin (PubMed:24302702). Chlorination of isosulochrin by ptaM in the cyclohexadienone B ring then produces chloroisosulochrin (PubMed:24302702). PtaE is responsible for the oxidative coupling reactions of both benzophenones isosulochrin and chloroisosulochrin to RES-1214-1 and pestheic acid respectively, regardless of chlorination.
  Evidence for the pathway: curator inference (PMID:24302702)
Member: Oxidoreductase ptaE, gene ptaE, UniProt A0A067XMP0, EC 1.-.-.-
  Function: Oxidoreductase; part of the gene cluster that mediates the biosynthesis of pestheic acid, a diphenyl ether which is a biosynthetic precursor of the unique chloropupukeananes (PubMed:24302702). The biosynthesis initiates from condensation of acetate and malonate units catalyzed by the non-reducing PKS ptaA (PubMed:24302702). As the ptaA protein is TE/CLC domain-deficient, hydrolysis and Claisen cyclization of the polyketide could be catalyzed by ptaB containing a beta-lactamase domain (PubMed:24302702). The ptaB protein might hydrolyze the thioester bond between the ACP of ptaA and the intermediate to release atrochrysone carboxylic acid, which is spontaneously dehydrated to form endocrocin anthrone (PubMed:24302702). Endocrocin anthrone is then converted to endocrocin, catalyzed by the anthrone oxygenase ptaC (PubMed:24302702). Spontaneous decarboxylation of endocrocin occurs to generate emodin (PubMed:24302702). An O-methyltransferase (ptaH or ptaI) could methylate emodin to form physcion (PubMed:24302702). PtaJ could then catalyze the oxidative cleavage of physcion, and rotation of the intermediate could then afford desmethylisosulochrin (PubMed:24302702). PtaF, a putative NADH-dependent oxidoreductase, might also participate in the oxidative cleavage step (PubMed:24302702). Desmethylisosulochrin is then transformed by another O-methyltransferase (ptaH or ptaI) to form isosulochrin (PubMed:24302702). Chlorination of isosulochrin by ptaM in the cyclohexadienone B ring then produces chloroisosulochrin (PubMed:24302702). PtaE is responsible for the oxidative coupling reactions of both benzophenones isosulouchrin and chloroisosulochrin to RES-1214-1 and pestheic acid respectively, regardless of chlorination.
  Evidence for the pathway: experimental (PMID:24302702)
Member: Oxidoreductase ptaF, gene ptaF, UniProt A0A067XNH7, EC 1.-.-.-
  Function: Oxidoreductase; part of the gene cluster that mediates the biosynthesis of pestheic acid, a diphenyl ether which is a biosynthetic precursor of the unique chloropupukeananes (PubMed:24302702). The biosynthesis initiates from condensation of acetate and malonate units catalyzed by the non-reducing PKS ptaA (PubMed:24302702). As the ptaA protein is TE/CLC domain-deficient, hydrolysis and Claisen cyclization of the polyketide could be catalyzed by ptaB containing a beta-lactamase domain (PubMed:24302702). The ptaB protein might hydrolyze the thioester bond between the ACP of ptaA and the intermediate to release atrochrysone carboxylic acid, which is spontaneously dehydrated to form endocrocin anthrone (PubMed:24302702). Endocrocin anthrone is then converted to endocrocin, catalyzed by the anthrone oxygenase ptaC (PubMed:24302702). Spontaneous decarboxylation of endocrocin occurs to generate emodin (PubMed:24302702). An O-methyltransferase (ptaH or ptaI) could methylate emodin to form physcion (PubMed:24302702). PtaJ could then catalyze the oxidative cleavage of physcion, and rotation of the intermediate could then afford desmethylisosulochrin (PubMed:24302702). PtaF, a putative NADH-dependent oxidoreductase, might also participate in the oxidative cleavage step (PubMed:24302702). Desmethylisosulochrin is then transformed by another O-methyltransferase (ptaH or ptaI) to form isosulochrin (PubMed:24302702). Chlorination of isosulochrin by ptaM in the cyclohexadienone B ring then produces chloroisosulochrin (PubMed:24302702). PtaE is responsible for the oxidative coupling reactions of both benzophenones isosulouchrin and chloroisosulochrin to RES-1214-1 and pestheic acid respectively, regardless of chlorination.
  Evidence for the pathway: curator inference (PMID:24302702)
Member: Monooxygenase ptaG, gene ptaG, UniProt A0A067XNI6, EC 1.-.-.-
  Function: Monooxygenase; part of the gene cluster that mediates the biosynthesis of pestheic acid, a diphenyl ether which is a biosynthetic precursor of the unique chloropupukeananes (PubMed:24302702). The biosynthesis initiates from condensation of acetate and malonate units catalyzed by the non-reducing PKS ptaA (PubMed:24302702). As the ptaA protein is TE/CLC domain-deficient, hydrolysis and Claisen cyclization of the polyketide could be catalyzed by ptaB containing a beta-lactamase domain (PubMed:24302702). The ptaB protein might hydrolyze the thioester bond between the ACP of ptaA and the intermediate to release atrochrysone carboxylic acid, which is spontaneously dehydrated to form endocrocin anthrone (PubMed:24302702). Endocrocin anthrone is then converted to endocrocin, catalyzed by the anthrone oxygenase ptaC (PubMed:24302702). Spontaneous decarboxylation of endocrocin occurs to generate emodin (PubMed:24302702). An O-methyltransferase (ptaH or ptaI) could methylate emodin to form physcion (PubMed:24302702). PtaJ could then catalyze the oxidative cleavage of physcion, and rotation of the intermediate could then afford desmethylisosulochrin (PubMed:24302702). PtaF, a putative NADH-dependent oxidoreductase, might also participate in the oxidative cleavage step (PubMed:24302702). Desmethylisosulochrin is then transformed by another O-methyltransferase (ptaH or ptaI) to form isosulochrin (PubMed:24302702). Chlorination of isosulochrin by ptaM in the cyclohexadienone B ring then produces chloroisosulochrin (PubMed:24302702). PtaE is responsible for the oxidative coupling reactions of both benzophenones isosulochrin and chloroisosulochrin to RES-1214-1 and pestheic acid respectively, regardless of chlorination.
  Evidence for the pathway: curator inference (PMID:24302702)
Member: Methyltransferase ptaH, gene ptaH, UniProt A0A067XMV2, EC 2.1.1.-
  Function: Methyltransferase; part of the gene cluster that mediates the biosynthesis of pestheic acid, a diphenyl ether which is a biosynthetic precursor of the unique chloropupukeananes (PubMed:24302702). The biosynthesis initiates from condensation of acetate and malonate units catalyzed by the non-reducing PKS ptaA (PubMed:24302702). As the ptaA protein is TE/CLC domain-deficient, hydrolysis and Claisen cyclization of the polyketide could be catalyzed by ptaB containing a beta-lactamase domain (PubMed:24302702). The ptaB protein might hydrolyze the thioester bond between the ACP of ptaA and the intermediate to release atrochrysone carboxylic acid, which is spontaneously dehydrated to form endocrocin anthrone (PubMed:24302702). Endocrocin anthrone is then converted to endocrocin, catalyzed by the anthrone oxygenase ptaC (PubMed:24302702). Spontaneous decarboxylation of endocrocin occurs to generate emodin (PubMed:24302702). An O-methyltransferase (ptaH or ptaI) could methylate emodin to form physcion (PubMed:24302702). PtaJ could then catalyze the oxidative cleavage of physcion, and rotation of the intermediate could then afford desmethylisosulochrin (PubMed:24302702). PtaF, a putative NADH-dependent oxidoreductase, might also participate in the oxidative cleavage step (PubMed:24302702). Desmethylisosulochrin is then transformed by another O-methyltransferase (ptaH or ptaI) to form isosulochrin (PubMed:24302702). Chlorination of isosulochrin by ptaM in the cyclohexadienone B ring then produces chloroisosulochrin (PubMed:24302702). PtaE is responsible for the oxidative coupling reactions of both benzophenones isosulochrin and chloroisosulouchrin to RES-1214-1 and pestheic acid respectively, regardless of chlorination.
  Evidence for the pathway: curator inference (PMID:24302702)
Member: Methyltransferase ptaI, gene ptaI, UniProt A0A067XMT3, EC 2.1.1.-
  Function: Methyltransferase; part of the gene cluster that mediates the biosynthesis of pestheic acid, a diphenyl ether which is a biosynthetic precursor of the unique chloropupukeananes (PubMed:24302702). The biosynthesis initiates from condensation of acetate and malonate units catalyzed by the non-reducing PKS ptaA (PubMed:24302702). As the ptaA protein is TE/CLC domain-deficient, hydrolysis and Claisen cyclization of the polyketide could be catalyzed by ptaB containing a beta-lactamase domain (PubMed:24302702). The ptaB protein might hydrolyze the thioester bond between the ACP of ptaA and the intermediate to release atrochrysone carboxylic acid, which is spontaneously dehydrated to form endocrocin anthrone (PubMed:24302702). Endocrocin anthrone is then converted to endocrocin, catalyzed by the anthrone oxygenase ptaC (PubMed:24302702). Spontaneous decarboxylation of endocrocin occurs to generate emodin (PubMed:24302702). An O-methyltransferase (ptaH or ptaI) could methylate emodin to form physcion (PubMed:24302702). PtaJ could then catalyze the oxidative cleavage of physcion, and rotation of the intermediate could then afford desmethylisosulochrin (PubMed:24302702). PtaF, a putative NADH-dependent oxidoreductase, might also participate in the oxidative cleavage step (PubMed:24302702). Desmethylisosulochrin is then transformed by another O-methyltransferase (ptaH or ptaI) to form isosulochrin (PubMed:24302702). Chlorination of isosulochrin by ptaM in the cyclohexadienone B ring then produces chloroisosulochrin (PubMed:24302702). PtaE is responsible for the oxidative coupling reactions of both benzophenones isosulouchrin and chloroisosulochrin to RES-1214-1 and pestheic acid respectively, regardless of chlorination.
  Evidence for the pathway: curator inference (PMID:24302702)
Member: Baeyer-Villiger oxidase ptaJ, gene ptaJ, UniProt A0A067XMK8, EC 1.-.-.-
  Cofactors: NADPH
  Function: Baeyer-Villiger oxidase; part of the gene cluster that mediates the biosynthesis of pestheic acid, a diphenyl ether which is a biosynthetic precursor of the unique chloropupukeananes (PubMed:24302702). The biosynthesis initiates from condensation of acetate and malonate units catalyzed by the non-reducing PKS ptaA (PubMed:24302702). As the ptaA protein is TE/CLC domain-deficient, hydrolysis and Claisen cyclization of the polyketide could be catalyzed by ptaB containing a beta-lactamase domain (PubMed:24302702). The ptaB protein might hydrolyze the thioester bond between the ACP of ptaA and the intermediate to release atrochrysone carboxylic acid, which is spontaneously dehydrated to form endocrocin anthrone (PubMed:24302702). Endocrocin anthrone is then converted to endocrocin, catalyzed by the anthrone oxygenase ptaC (PubMed:24302702). Spontaneous decarboxylation of endocrocin occurs to generate emodin (PubMed:24302702). An O-methyltransferase (ptaH or ptaI) could methylate emodin to form physcion (PubMed:24302702). PtaJ could then catalyze the oxidative cleavage of physcion, and rotation of the intermediate could then afford desmethylisosulochrin (PubMed:24302702). PtaF, a putative NADH-dependent oxidoreductase, might also participate in the oxidative cleavage step (PubMed:24302702). Desmethylisosulochrin is then transformed by another O-methyltransferase (ptaH or ptaI) to form isosulochrin (PubMed:24302702). Chlorination of isosulochrin by ptaM in the cyclohexadienone B ring then produces chloroisosulochrin (PubMed:24302702). PtaE is responsible for the oxidative coupling reactions of both benzophenones isosulouchrin and chloroisosulouchrin to RES-1214-1 and pestheic acid respectively, regardless of chlorination.
  Evidence for the pathway: curator inference (PMID:24302702)
Member: Oxydoreductase ptaK, gene ptaK, UniProt A0A067XMP2, EC 1.-.-.-
  Function: Oxydoreductase; part of the gene cluster that mediates the biosynthesis of pestheic acid, a diphenyl ether which is a biosynthetic precursor of the unique chloropupukeananes (PubMed:24302702). The biosynthesis initiates from condensation of acetate and malonate units catalyzed by the non-reducing PKS ptaA (PubMed:24302702). As the ptaA protein is TE/CLC domain-deficient, hydrolysis and Claisen cyclization of the polyketide could be catalyzed by ptaB containing a beta-lactamase domain (PubMed:24302702). The ptaB protein might hydrolyze the thioester bond between the ACP of ptaA and the intermediate to release atrochrysone carboxylic acid, which is spontaneously dehydrated to form endocrocin anthrone (PubMed:24302702). Endocrocin anthrone is then converted to endocrocin, catalyzed by the anthrone oxygenase ptaC (PubMed:24302702). Spontaneous decarboxylation of endocrocin occurs to generate emodin (PubMed:24302702). An O-methyltransferase (ptaH or ptaI) could methylate emodin to form physcion (PubMed:24302702). PtaJ could then catalyze the oxidative cleavage of physcion, and rotation of the intermediate could then afford desmethylisosulochrin (PubMed:24302702). PtaF, a putative NADH-dependent oxidoreductase, might also participate in the oxidative cleavage step (PubMed:24302702). Desmethylisosulochrin is then transformed by another O-methyltransferase (ptaH or ptaI) to form isosulochrin (PubMed:24302702). Chlorination of isosulochrin by ptaM in the cyclohexadienone B ring then produces chloroisosulochrin (PubMed:24302702). PtaE is responsible for the oxidative coupling reactions of both benzophenones isosulochrin and chloroisosulochrin to RES-1214-1 and pestheic acid respectively, regardless of chlorination.
  Evidence for the pathway: curator inference (PMID:24302702)
Member: Oxidoreductase ptaL, gene ptaL, UniProt A0A067XMP1, EC 1.-.-.-
  Cofactors: 6-hydroxy-FAD
  Function: Oxidoreductase; part of the gene cluster that mediates the biosynthesis of pestheic acid, a diphenyl ether which is a biosynthetic precursor of the unique chloropupukeananes (PubMed:24302702). The biosynthesis initiates from condensation of acetate and malonate units catalyzed by the non-reducing PKS ptaA (PubMed:24302702). As the ptaA protein is TE/CLC domain-deficient, hydrolysis and Claisen cyclization of the polyketide could be catalyzed by ptaB containing a beta-lactamase domain (PubMed:24302702). The ptaB protein might hydrolyze the thioester bond between the ACP of ptaA and the intermediate to release atrochrysone carboxylic acid, which is spontaneously dehydrated to form endocrocin anthrone (PubMed:24302702). Endocrocin anthrone is then converted to endocrocin, catalyzed by the anthrone oxygenase ptaC (PubMed:24302702). Spontaneous decarboxylation of endocrocin occurs to generate emodin (PubMed:24302702). An O-methyltransferase (ptaH or ptaI) could methylate emodin to form physcion (PubMed:24302702). PtaJ could then catalyze the oxidative cleavage of physcion, and rotation of the intermediate could then afford desmethylisosulochrin (PubMed:24302702). PtaF, a putative NADH-dependent oxidoreductase, might also participate in the oxidative cleavage step (PubMed:24302702). Desmethylisosulochrin is then transformed by another O-methyltransferase (ptaH or ptaI) to form isosulochrin (PubMed:24302702). Chlorination of isosulochrin by ptaM in the cyclohexadienone B ring then produces chloroisosulochrin (PubMed:24302702). PtaE is responsible for the oxidative coupling reactions of both benzophenones isosulochrin and chloroisosulochrin to RES-1214-1 and pestheic acid respectively, regardless of chlorination.
  Evidence for the pathway: curator inference (PMID:24302702)
Member: Flavin-dependent halogenase ptaM, gene ptaM, UniProt A0A067XMV4, EC 1.14.14.-
  Function: Flavin-dependent halogenase; part of the gene cluster that mediates the biosynthesis of pestheic acid, a diphenyl ether which is a biosynthetic precursor of the unique chloropupukeananes (PubMed:24302702). The biosynthesis initiates from condensation of acetate and malonate units catalyzed by the non-reducing PKS ptaA (PubMed:24302702). As the ptaA protein is TE/CLC domain-deficient, hydrolysis and Claisen cyclization of the polyketide could be catalyzed by ptaB containing a beta-lactamase domain (PubMed:24302702). The ptaB protein might hydrolyze the thioester bond between the ACP of ptaA and the intermediate to release atrochrysone carboxylic acid, which is spontaneously dehydrated to form endocrocin anthrone (PubMed:24302702). Endocrocin anthrone is then converted to endocrocin, catalyzed by the anthrone oxygenase ptaC (PubMed:24302702). Spontaneous decarboxylation of endocrocin occurs to generate emodin (PubMed:24302702). An O-methyltransferase (ptaH or ptaI) could methylate emodin to form physcion (PubMed:24302702). PtaJ could then catalyze the oxidative cleavage of physcion, and rotation of the intermediate could then afford desmethylisosulochrin (PubMed:24302702). PtaF, a putative NADH-dependent oxidoreductase, might also participate in the oxidative cleavage step (PubMed:24302702). Desmethylisosulochrin is then transformed by another O-methyltransferase (ptaH or ptaI) to form isosulochrin (PubMed:24302702). Chlorination of isosulochrin by ptaM in the cyclohexadienone B ring then produces chloroisosulochrin (PubMed:24302702). PtaE is responsible for the oxidative coupling reactions of both benzophenones isosulochrin and chloroisosulochrin to RES-1214-1 and pestheic acid respectively, regardless of chlorination.
  Evidence for the pathway: experimental (PMID:24302702)
